Organism: Mus musculus
Source: iPTMnet
Note: the organism is that of the substrates

Substrates (phosphorylation sites) (3):
- Hspb1 (heat shock protein family B (small) member 1): S15 (UniProt); S86 (UniProt); PMID 1332886
- Krt18 (keratin 18): S52 (UniProt); PMID 20724476
- Krt20 (keratin 20): S13 (UniProt); PMID 16608857

Enzyme: MAPKAPK3
